Organisms with evidence: Daphne odora, Nicotiana tabacum
Source: PlantCyc 17.0

Reactions in order:
1. daphnin + H2O => daphnetin + D-glucopyranose (EC 3.2.1)
   enzyme: daphnin transglucosylase (β-glucosidase activity) [Daphne odora], gene not recorded; inhibited by Hg2+, D-glucono-1,5-lactone, Cu2+. Note: The daphnin transglucosylase was partially purified from flowers of Daphne odora and shown to possess dual enzyme activities, i.e. β-glucosidase activity (this enzyme) and transglucosylase activity. Both enzymatic activities are very substrate specific; the hydrolytic reaction can only utilize coumarin glucosides that are further metabolized in the following transglucosylation reaction which when daphnin is used as substrate produces the irreversible formation of daphnetin-8-glucoside. The pH optimum for the β-glucosidase was 5.3 but shifted to pH 6.3 for optimal 8-O-glucosyltransferase activity.
   follows step 2
2. UDP-α-D-glucose + daphnetin => H+ + daphnin + UDP (EC 2.4.1.104)
   enzyme: UDPG:o-dihydroxycoumarin 7-O-glucosyltransferase [Nicotiana tabacum], gene not recorded. Note: An enzyme expressing strict position specific glucosylation of the 7-hydroxy position of dihydroxycoumarins such as daphnetin, esculetin and with lesser efficiency scopoletin and umbelliferone has been isolated and partly purified from a tobacco cell culture. The enzyme, i.e. UDPG:o-dihydroxycoumarin 7-O-glucosyltransferase, specifically glucosylated o-dihydroxycoumarins with the hydroxy group in para-position to the side chain of the phenolic ring.

This is the pathway daphnin interconversion

Identifier: PWY-7056
Pathway class: Coumarins Biosynthesis; Metabolite Interconversion
Linked pathways: daphnetin -> daphnetin modification
Expected taxonomic range: Spermatophyta
References: PMID 11830165

Summary:
As derivatives of the phenylpropanoid biosynthesis coumarins (1,2-benzopyrone) are widespread in higher plants and can be found in all parts of a plant. Coumarins occur frequently as glucosides and are as such involved in metabolic sequences whereas free coumarins are less commonly found in plants [PMID 11830165]. The biosynthetic route of dihydrocoumarins such as daphnetin and esculetin has been a matter of debate for some time because in vitro experiments with phenoloxidase demonstrated a fast conversion of caffeic acid to esculetin. However, tracer experiments clearly established a biosynthetic sequence via 4-coumarate and umbelliferone instead of caffeic acid as an intermediate (see umbelliferone biosynthesis),,,. Daphnin (7-(β-D-glucopyranosyloxy)-8-hydroxycoumarin) is hydrolyzed by the action of a transglucosylase which expresses both hydrolase and transglucosylase activity, to form daphnetin and daphnetin-8-glucoside, respectively. The hydrolytic reaction is very specific employing activity only towards those glucosides which are also further utilized in the transglucosylation reaction,. Similarly, the glucosyltransferase catalyzing the glucosylation reaction of daphnetin to rebuild daphnin has been shown to express strict position specificity towards the 7-hydroxyl group of daphnetin but converted also esculetin and with lesser efficiency scopoletin. The expressed specificity of the 7-O-glucosyltransferase distinctly sets apart this enzyme from other glucosyltransferases involved in the glucosidic transformation of daphnetin (see daphnetin modification).
